Subunit: SEC13
Organism: Homo sapiens

Complexes listed under this subunit:
1. SEC13, SEC31B [KEGG-MEDICUS]
2. SEC31A, SEC13 [KEGG-MEDICUS]
3. SOG complex: SEC13, NPRL3, SZT2, WDR59, NPRL2, SEH1L, WDR24, MIOS [CORUM; PMID 28199315]
4. GATOR complex: DEPDC5, SEC13, NPRL3, WDR59, NPRL2, SEH1L, WDR24, MIOS [CORUM; PMID 23723238]
5. GATOR2: SEC13, WDR59, SEH1L x3, WDR24, MIOS x2 [CORUM, ComplexPortal, PDB, SIGNOR; PMID 23723238, 14755292; PDB:7uhy]
6. COPII vesicle coat complex: SEC24D, SEC31A, SEC24A, SEC24B, SEC24C, SEC13, SEC31B, SAR1A, SAR1B [ComplexPortal; PMID 36594468, 30065114, 35101600, 14755292, 27413010]
7. HT_DM_Cluster8: DDX39A, PMM2, CYP27B1, GFPT2, NAPSA, REN, RPN1, CTSD, ACADM, PC, ETFA, CTSE, ARF4, WARS1, FASN, CCT3, TUFM, COPB1, SEC13, ARF3, ARF1, ARF5, CYP27A1, GFPT1, CYP24A1, DDX39B, HSDL1, CYP27C1, HSD17B12, ARL17A, PMM1, SUCLG2, TOMM22, SUCLA2, AASS, UQCR10 [Compleat; PMID 22036573]